TAF1C
Type: protein
Organism: Homo sapiens
Identifier: Q15572
Protein name: TATA box-binding protein-associated factor RNA polymerase I subunit C

Curated causal relations that act on it:
CDC14B (Dual specificity protein phosphatase CDC14B) up-regulates the activity of TAF1C by dephosphorylation.
  Evidence (PMID 26023773; Homo sapiens): Consistent with prior studies showing that the phosphatase hCdc14B regulates progression through mitosis by counteracting mitotic phosphorylation by Cdk1/cyclin B [ ], hCdc14B dephosphorylates TAFI110, thus promoting its reactivation as cells exit mitosis. Here we show that hCdc14B, the phosphatase that regulates Cdk1/cyclin B activity and progression through mitosis, promotes reactivation of rDNA transcription by dephosphorylating TAFI110.